ESS1 (SGD:S000003778)
Organism: Saccharomyces cerevisiae S288C
Type: Gene Ontology causal activity model

Annotated activities:
- ESS1 has RNA polymerase II complex binding; input RPO21 [physical interaction: PMID 10899126]
- ESS1 acts in termination of RNA polymerase II transcription [mutant phenotype: PMID 14704159]
- ESS1 acts in negative regulation of ubiquitin-dependent protein catabolic process [mutant phenotype: PMID 19597489]
- ESS1 acts in positive regulation of rDNA heterochromatin formation [mutant phenotype: PMID 10899127]
- ESS1 acts in positive regulation of transcription by RNA polymerase II [physical interaction: PMID 10899126]
- ESS1 acts in negative regulation of transcription by RNA polymerase II [genetic interaction: PMID 14704159]
- ESS1 acts in positive regulation of RNA polymerase II transcription preinitiation complex assembly [genetic interaction: PMID 15166139]
- ESS1 has peptidyl-prolyl cis-trans isomerase activity [direct assay: PMID 9867817]
Other statements:
- ESS1 (located in nucleus) [curator inference: PMID 10899126]